Organism: Sus scrofa (Pig)

Member: (3R)-3-hydroxyacyl-CoA dehydrogenase, gene HSD17B8, UniProt Q9XT00, EC 1.1.1.n12, 1.1.1.62, 1.1.1.239
  a (3R)-3-hydroxyacyl-CoA + NAD(+) => a 3-oxoacyl-CoA + NADH + H(+) [RHEA:32711]
  17beta-estradiol + NAD(+) <=> estrone + NADH + H(+) [RHEA:24612]
  testosterone + NAD(+) => androst-4-ene-3,17-dione + NADH + H(+) [RHEA:14929]
  17beta-hydroxy-5alpha-androstan-3-one + NAD(+) => 5alpha-androstan-3,17-dione + NADH + H(+) [RHEA:41992]
  Location: Mitochondrion matrix
  Function: Required for the solubility and assembly of the heterotetramer 3-ketoacyl-[acyl carrier protein] (ACP) reductase functional complex (KAR or KAR1) that forms part of the mitochondrial fatty acid synthase (mtFAS). Alpha-subunit of the KAR complex, acts as scaffold protein, required for the stability of carbonyl reductase type-4 (CBR4, beta-subunit of the KAR complex) and for its 3-ketoacyl-ACP reductase activity, thereby participating in mitochondrial fatty acid biosynthesis. Catalyzes the NAD-dependent conversion of (3R)-3-hydroxyacyl-CoA into 3-ketoacyl-CoA (3-oxoacyl-CoA) with no chain length preference, this enzymatic activity is not needed for the KAR function. Prefers (3R)-3-hydroxyacyl-CoA over (3S)-3-hydroxyacyl-CoA and displays enzymatic activity only in the presence of NAD(+)(H). Cooperates with enoyl-CoA hydratase 1 in mitochondria, together they constitute an alternative route to the auxiliary enzyme pathways for the breakdown of Z-PUFA (cis polyunsaturated fatty acid) enoyl-esters. NAD-dependent 17-beta-hydroxysteroid dehydrogenase with highest activity towards estradiol (17beta-estradiol or E2). Has very low activity towards testosterone and dihydrotestosterone (17beta-hydroxy-5alpha-androstan-3-one). Primarily an oxidative enzyme, it can switch to a reductive mode determined in the appropriate physiologic milieu and catalyze the reduction of estrone (E1) to form biologically active 17beta-estradiol.
  Evidence for the pathway: by similarity

Pathway: estrogen biosynthesis (steroid biosynthesis) in Sus scrofa (Pig).
